RIM15
Saccharomyces cerevisiae, iPTMnet

Note: the organism is that of the substrates

Substrates (phosphorylation sites) (1):
- IGO1 (phosphatase regulator): S64 (PhosphoGRID); PMID 17330950, 19779198, 19795423, 19823750, 20471941, 20702584, 21126336, 21177495
